CDP-diacylglycerol degradation in Salmonella paratyphi C (strain RKS4594)

Class: Phospholipid metabolism

Sub-pathway: phosphatidate from CDP-diacylglycerol
Step 1 of 1: CDP-diacylglycerol pyrophosphatase, gene cdh (SPC_4171), UniProt C0Q416, EC 3.6.1.26
  a CDP-1,2-diacyl-sn-glycerol + H2O = a 1,2-diacyl-sn-glycero-3-phosphate + CMP + 2 H(+) [RHEA:15221]
  Location: Cell inner membrane; Single-pass membrane protein
  Evidence for the pathway: by sequence model
